MNXR122823: RXN-9446.c

Reaction: diphosphate (MNXM11) + 3'-Amino-3'-deoxy-AMP (MNXM734789) = 3'-amino-3'-deoxyATP (MNXM9937) + H2O (WATER)
Mass and charge balanced.
Compounds:
- diphosphate (MNXM11; chebi:33019), HO7P2, charge -3, SMILES [H]OP(=O)([O-])OP(=O)([O-])[O-]
- 3'-Amino-3'-deoxy-AMP (MNXM734789; keggC:C07026), C10H15N6O6P, charge 0, SMILES NC1=NC=NC2=C1N=CN2[C@@H]1O[C@H](COP(=O)(O)O)[C@@H](N)[C@H]1O
- 3'-amino-3'-deoxyATP (MNXM9937; metacycM:CPD-10100), C10H14N6O12P3, charge -3, SMILES NC1=C2N=CN([C@@H]3O[C@H](COP(=O)([O-])OP(=O)([O-])OP(=O)([O-])[O-])[C@@H]([NH3+])[C@H]3O)C2=NC=N1
- H2O (WATER; mnx:WATER), H2O, charge 0, SMILES [H]O[H]

The same reaction in each source database:
- MetaCyc RXN-9446: 3'-amino-3'-deoxyATP + H2O => 3'-amino-3'-deoxy-AMP + diphosphate + H+
- ModelSEED rxn25575 (RXN-9446.c): H2O + 3'-amino-3'-deoxy ATP = PPi + 2 H+ + 3'-Amino-3'-deoxy-AMP
